# C1c-C1d:*-O1a:C1a+C1a+C1y-C1a+C1a+C1y
KEGG reaction class RC00659 (atom-type changes at the reaction centre, the different atoms and the matched atoms)

Substrate-product pairs
(-)-Menthol / p-Menthane-3,8-diol

Reactions
(-)-Menthol + Oxygen + NADPH + H+ <=> p-Menthane-3,8-diol + NADP+ + H2O (R02178)
